PreQ1 regulon
Pasteurella multocida subsp. multocida str. Pm70, RegPrecise 3

Biological process: Queuosine biosynthesis
Effector: Pre-queuosine1
Regulator family: RF00522
Regulog: PreQ1 - Pasteurellales
Regulator type: RNA regulatory element
Size: 3 genes in 1 operons
Method: comparative genomics reconstruction; positions are relative to the first gene's start codon

Regulated operons:
- queC-queD-queE. Element: TTTCATAGTGGTTCG... at -70 (score 41.8). Genes: queC (PM0186): Queuosine Biosynthesis QueC ATPase; queD (PM0185): Queuosine biosynthesis QueD, PTPS-I; queE (PM0184): Queuosine Biosynthesis QueE Radical SAM.
